Canonical NLRPs can be activated by a variety of PAMPs and DAMPs, including influenza viruses, Listeria monocytogenes, extracellular ATP, hyaluronic acid, glucose, amyloidB, silicon, and cholesterol crystals
Research Progress on the Role of Inflammasomes in Kidney Disease. Kun Chi, et al. Mediators Inflamm. 2020;2020:8032797. PMC7204206, F1

Canonical NLRPs can be activated by a variety of PAMPs and DAMPs, including influenza viruses, Listeria monocytogenes, extracellular ATP, hyaluronic acid, glucose, amyloid-β, silicon, and cholesterol crystals. These stimuli activate NLRP inflammasomes by triggering several common activation mechanisms, resulting in NLRP oligomerization. Active NLRPs interact with ASC to induce oligomerization, thereby forming protein complexes, further recruiting procaspase-1 to ASC to form inflammasomes, and leading to the cleavage of procaspase-1 into active caspase-1. Activated caspase-1 causes the cleavage of pro-IL-1β and pro-IL-18, leading to the maturation and secretion of various proinflammatory cytokines, including IL-1β and IL-18, inducing inflammatory responses. The cleavage of GSDMD and caspase-1 produces an N-terminal fragment (GSDMD-NT) that has affinity for phosphatidylinositol, phosphatidylserine, and cardiolipin. This fragment creates pores on the cell membrane, resulting in pyroptosis. The formation of pores also allows the extracellular release of active IL-1β and IL-18, thereby promoting an inflammatory response. After AIM2 and pyrin are activated by dsDNA and Rho GTPase, respectively, ASC and caspase-1 are also recruited to form canonical inflammasomes. Lysis of pro-IL-1β, pro-IL-18, and GSDMD results in the release of inflammatory factors and pyroptosis. Noncanonical inflammasomes activate caspase-11, caspase-4, and caspase-5 by directly binding to intracellular LPS and its component lipid A via their CARD domain. GSDMD is subsequently cleaved, and pyroptosis is induced. Activation of noncanonical inflammasomes may also lead to the assembly of canonical NLRP3 inflammasomes and induce the canonical inflammasome pathway, the mechanism of which may be related to mitochondrial ROS production and intracellular K+ efflux.
